Caption: Signaling pathway of 6-HMDN-induced ferroptosis
Paper: A Natural Alkaloid, 6-Hydroxymethyldihydronitidine, Suppresses Tumor Progression by Co-Regulating Apoptosis, Ferroptosis, and FAK Pathways. Haojing Jiang, et al. Biomolecules. 2025 Jun;15(6). PMC12190358, S3
Pathway figure: Natural Alkaloid, 6-Hydroxymethyldihydronitidine, Suppresses Tumor Progression by Co-Regulating Apoptosis, Ferroptosis, and FAK Pathways
